Pyridoxal 5'-phosphate salvage in Xanthomonas citri pv. citri (strain 306)

Class: Cofactor metabolism

Sub-pathway: pyridoxal 5'-phosphate from pyridoxamine 5'-phosphate
Step 1 of 1: Pyridoxine/pyridoxamine 5'-phosphate oxidase, gene pdxH (XAC3009), UniProt Q8PI89, EC 1.4.3.5
  pyridoxamine 5'-phosphate + O2 + H2O = pyridoxal 5'-phosphate + H2O2 + NH4(+) [RHEA:15817]
  pyridoxine 5'-phosphate + O2 = pyridoxal 5'-phosphate + H2O2 [RHEA:15149]
  Cofactors: FMN
  Function: Catalyzes the oxidation of either pyridoxine 5'-phosphate (PNP) or pyridoxamine 5'-phosphate (PMP) into pyridoxal 5'-phosphate (PLP).
  Evidence for the pathway: by sequence model

Sub-pathway: pyridoxal 5'-phosphate from pyridoxine 5'-phosphate
Step 1 of 1: Pyridoxine/pyridoxamine 5'-phosphate oxidase, gene pdxH (XAC3009), UniProt Q8PI89, EC 1.4.3.5
  pyridoxamine 5'-phosphate + O2 + H2O = pyridoxal 5'-phosphate + H2O2 + NH4(+) [RHEA:15817]
  pyridoxine 5'-phosphate + O2 = pyridoxal 5'-phosphate + H2O2 [RHEA:15149]
  Cofactors: FMN
  Function: Catalyzes the oxidation of either pyridoxine 5'-phosphate (PNP) or pyridoxamine 5'-phosphate (PMP) into pyridoxal 5'-phosphate (PLP).
  Evidence for the pathway: by sequence model
